Phosphatidylethanolamine biosynthesis in Symbiobacterium thermophilum (strain DSM 24528 / JCM 14929 / IAM 14863 / T)

Class: Phospholipid metabolism

Sub-pathway: phosphatidylethanolamine from CDP-diacylglycerol
Step 2 of 2: Phosphatidylserine decarboxylase proenzyme, gene psd (STH1715), UniProt Q67NP3, EC 4.1.1.65
  a 1,2-diacyl-sn-glycero-3-phospho-L-serine + H(+) = a 1,2-diacyl-sn-glycero-3-phosphoethanolamine + CO2 [RHEA:20828]
  Cofactors: pyruvate
  Location: Cell membrane; Peripheral membrane protein
  Evidence for the pathway: by sequence model
